Pathway figure: Identification of the Key Role of NFKB Signaling Pathway in the Treatment of Osteoarthritis With Bushen Zhuangjin Decoction, a Verification Based on Network Pharmacology Approach
Paper: Identification of the Key Role of NF-κB Signaling Pathway in the Treatment of Osteoarthritis With Bushen Zhuangjin Decoction, a Verification Based on Network Pharmacology Approach. Yunteng Xu, et al. Front Pharmacol. 2021;12:637273. PMC8072665, F5
Possible Homo sapiens genes, matched automatically to the figure's text: HSPA14, YWHAG, GRB2, TUBB, RPL23, AHSA1, CREBBP, RPS19, RPS3A, RPL6, C1QB, YWHAE, EEF2, RPA3, FBL, RPS3, UBC, NUCLEOLIN, RPL38, VCP, SP1, HIF1A, CLTC, AR, JUN, RPL13, RPS11, RPS7, RPS14, RPS2, ILF2, GAPDH, RPS8, YBX1, DHX9, RPA1, MYH9, CDC37, FN1, BRCA1, NOP56, RBM39, RPL31, RPS9, TUFM, RUVBL2, FUS, MDM2, PAN2, TP53, RELA, MYC, RPS27, ILF3, ESR1, DDX21, EP300, AKT1, ACTB, EED, NPM1, CDK1, MAGOH, SIRT7, PKM, VHL, SNW1, SNRPA1, F2, CCT2, PML, LIMA1, PCNA, LMNA, APP, PRKDC, FLNA, EZH2, HDGF, CDK2, TRIM28, MAPK1, SET, KAT2B, BMI1, RB1, DAXX, PAK1, MCM2, KAT2A

Caption: Identification of candidate targets for BZD activity against OA. The interactive PPI network topology analysis of BZD putative targets and OA-related targets were constructed for GSE46750 (A), GSE51588 (B), and GSE29746 (C).
